GCSAML (Homo sapiens): relations recorded in Comparative Toxicogenomics Database

GCSAML is affected by 4,4'-sulfonyldiphenol [PMID 31601247]; aflatoxin B1 [PMID 27153756]; benzo[a]pyrene [PMID 27901495]; bisphenol A [PMID 31601247]; fulvestrant [PMID 31601247]; hydralazine [PMID 17183730]; methotrexate [PMID 24449571]; niclosamide [PMID 36318118]; valproic acid [PMID 17183730].